# The S100 Calcium-binding protein (S100) Family (TC 8.A.81)

Transporter Classification Database family. Class 8: Accessory Factors Involved in Transport; subclass 8.A: Auxiliary transport proteins. 5 transport systems.

8.A.81.1.1  The S100-A1 protein of 94 aas and 1 C-terminal TMS. Regulates TRPM1 activity (Jirku et al. 2016).
Example: S100-A1 of Homo sapiens
Protein: S100A1 (P23297) - Protein S100-A1 - Homo sapiens (Human) - 1 TMS - Cytoplasm
Structures: 2L0P, 2LHL, 2LLS, 2LLT, 2LLU, 2LP2, 2LP3, 2LUX, 2M3W, 5K89

8.A.81.1.2  S100-A10 protein of 97 aas and 1 C-terminal TMS. Interacts with annexin A2 to regulate intracellular trafficking and virus entry (Dziduszko and Ozbun 2013). It also functions as a linker, tethering certain transmembrane proteins to annexin A2, thereby assisting trafficing to the plasma membrane and anchorage at certain membrane sites (Rescher and Gerke 2008).
Example: S100-A10 of Homo sapiens
Protein: S100A10 (P60903) - Protein S100-A10 - Homo sapiens (Human) - 1 TMS
Structures: 1A4P, 1BT6, 4DRW, 4FTG, 4HRE, 4HRG, 4HRH

8.A.81.1.3  S100-A16 of 103 aas and 1 C-terminal TMS. Binds one calcium ion per monomer (Sturchler et al. 2006).
Example: S100-A16 of Homo sapiens
Protein: S100A16 (Q96FQ6) - Protein S100-A16 - Homo sapiens (Human) - Nucleus
Structures: 2L50, 2L51, 3NXA

8.A.81.1.4  The S100-B protein of 92 aas. Weakly binds calcium but binds zinc very tightly-distinct binding sites with different affinities exist for both ions on each monomer. Physiological concentrations of potassium ion antagonize the binding of both divalent cations, especially affecting high-affinity calcium-binding sites. May mediate calcium-dependent regulation on many physiological processes by interacting with other proteins, such as TPR-containing proteins, and modulating their activity.
Example: S100-B of Homo sapiens
Protein: S100B (P04271) - Protein S100-B - Homo sapiens (Human) - Cytoplasm
Structures: 1MQ1, 1UWO, 2H61, 2M49, 2PRU, 3CZT, 3D0Y, 3D10, 3HCM, 4XYN, 5CSF, 5CSI, 5CSJ, 5CSN, 5D7F

8.A.81.1.5  Calgranulin B (S100A9) of 156 aas, a Ca2+-binding protein A9 that regulates the expression of genes encoding amino acid transporters. This in turn regllates genes encoding caseins, CSN1S1, 2, and 3 (Zhang et al. 2024). S100A9 is a calcium- and zinc-binding protein which plays a prominent role in the regulation of inflammatory processes and immune responses. It can induce neutrophil chemotaxis, adhesion, and can increase the bactericidal activity of neutrophils by promoting phagocytosis via activation of SYK, PI3K/AKT, and ERK1/2 and can induce degranulation of neutrophils by a MAPK-dependent mechanism. It is predominantly found as calprotectin (S100A8/A9) which has a plethora of intra- and extracellular functions.
Protein: S100A9 (P28783) - Protein S100-A9 - Bos taurus (Bovine) - Secreted